Target: SLC1A4
Organism: Homo sapiens
Identifier: P43007
Protein name: Neutral amino acid transporter A

Regulation collected from pathway and interaction resources:
1. CREB3L1 (Cyclic AMP-responsive element-binding protein 3-like protein 1) represses transcription of SLC1A4 [GEREDB, JASPAR, TRRUST, DoRothEA confidence A; PMID 17617614]
2. Transcription factors without a cited paper, each regulates transcription of SLC1A4: EGR1 [PAZAR, RegNetwork, TRED, DoRothEA confidence A]

Intercellular roles and location: cell surface, extracellular, intracellular, receptor, transmembrane, transporter